Organism: Homo sapiens
Source: CORUM
Cell line: Sf9 cells
Purification: coimmunoprecipitation
Reference: PMID 25733868

Subunits (3):
- GNAS (GNAS complex locus): Guanine nucleotide-binding protein G(s) subunit alpha isoforms short
- GNB2 (G protein subunit beta 2): Guanine nucleotide-binding protein G(I)/G(S)/G(T) subunit beta-2
- GNG10 (G protein subunit gamma 10): Guanine nucleotide-binding protein G(I)/G(S)/G(O) subunit gamma-10

Complex: Heterotrimeric G protein complex (GNAS-L, GNB2, GNG10)
GNAS is alternatively spliced, the variant in this complex is GNAS-L.
Synonyms: GNAS-L-GNB2-GNG10 complex; G protein alpha-beta-gamma trimer; G-protein alpha(s)-L-beta2-gamma10 complex
Functions: heterotrimeric G-protein complex; signal transduction; regulation of G protein-coupled receptor signaling pathway
